The natural tannins oligomeric proanthocyanidins and punicalagin are potent inhibitors of infection by SARS-CoV-2.
Source: Biofactoid, through Pathway Commons. Organism: Homo sapiens.
These relations were computed from reaction records, so a cited paper may support only one of the underlying steps.

Relations between its molecules:
- Each of Punicalagin, proanthocyanidin affects TMPRSS2.

Genes (1): TMPRSS2
Small molecules (2): Punicalagin; proanthocyanidin